FOXM1 in regulating Wnt/Beta-catenin signaling pathway and autophagy in pancreatic cancer
LncRNAs as nodes for the cross-talk between autophagy and Wnt signaling in pancreatic cancer drug resistance. Yuhan Huang, et al. Int J Biol Sci. 2024;20(7). PMC11077374, F5

The role of FOXM1 in regulating Wnt/β-catenin signaling pathway and autophagy in pancreatic cancer. FOXM1 is inhibited by FOXO subfamily and its interaction with β-catenin can promote the binding of β-catenin to TCF/LEF and activate Wnt/β-catenin signaling. For autophagy, overexpression of FOXM1 and nuclear displacement can regulate the expression of autophagy-related genes, which is manifested as promoting autophagy

Automatic matches of the figure's words to Homo sapiens gene names (unchecked): OIP5-AS1, FOXM1, CTNNB1
